Pathway: fatty acid biosynthesis
Organism: Shigella boydii serotype 4 (strain Sb227)

Class: Lipid metabolism

Member: Acyl carrier protein, gene acpP (SBO_1969), UniProt Q31ZE9
  Location: Cytoplasm
  Function: Carrier of the growing fatty acid chain in fatty acid biosynthesis.
  Evidence for the pathway: by sequence model
Member: 3-hydroxydecanoyl-[acyl-carrier-protein] dehydratase, gene fabA (SBO_2277), UniProt Q31YL7, EC 4.2.1.59, 5.3.3.14
  a (3R)-hydroxyacyl-[ACP] = a (2E)-enoyl-[ACP] + H2O [RHEA:13097]
  (3R)-hydroxydecanoyl-[ACP] = (2E)-decenoyl-[ACP] + H2O [RHEA:41860]
  (2E)-decenoyl-[ACP] = (3Z)-decenoyl-[ACP] [RHEA:23568]
  Location: Cytoplasm
  Function: Necessary for the introduction of cis unsaturation into fatty acids. Catalyzes the dehydration of (3R)-3-hydroxydecanoyl-ACP to E-(2)-decenoyl-ACP and then its isomerization to Z-(3)-decenoyl-ACP. Can catalyze the dehydratase reaction for beta-hydroxyacyl-ACPs with saturated chain lengths up to 16:0, being most active on intermediate chain length.
  Evidence for the pathway: by sequence model
Member: Beta-ketoacyl-[acyl-carrier-protein] synthase III, gene fabH (SBO_1972), UniProt Q31ZE6, EC 2.3.1.180
  malonyl-[ACP] + acetyl-CoA + H(+) = 3-oxobutanoyl-[ACP] + CO2 + CoA [RHEA:12080]
  Location: Cytoplasm
  Function: Catalyzes the condensation reaction of fatty acid synthesis by the addition to an acyl acceptor of two carbons from malonyl-ACP. Catalyzes the first condensation reaction which initiates fatty acid synthesis and may therefore play a role in governing the total rate of fatty acid production. Possesses both acetoacetyl-ACP synthase and acetyl transacylase activities. Its substrate specificity determines the biosynthesis of branched-chain and/or straight-chain of fatty acids.
  Evidence for the pathway: by sequence model
